# putrescine transport system permease protein
KEGG ortholog K11075
Symbol: potH, spuG

Pathways
ABC transporters (map02010)

Functional classification
KEGG Orthology (KO) > Brite Hierarchies > Protein families: signaling and cellular processes > Transporters
Transporters > ABC transporters, prokaryotic type > Mineral and organic ion transporters > Putrescine transporter

Genes in model organisms
Escherichia coli K-12 MG1655: potH
Pseudomonas aeruginosa PAO1: spuG

Cross-references
COG: COG1176
TC: 3.A.1.11.2

References
Pistocchi R et al. Characteristics of the operon for a putrescine transport system that maps at 19 minutes on the Escherichia coli chromosome. J Biol Chem 268:146-52 (1993) PMID:8416922
